glycine cleavage
GO-CAM causal activity model. Organism: Saccharomyces cerevisiae S288C.
Gene products: GCV1, GCV2, LPD1

Activities in causal order:
1. glycine dehydrogenase (decarboxylating) activity, enabled by GCV2 [automatically integrated combinatorial: GO_REF:0000123]
   hydron + lipoylprotein + glycine zwitterion => carbon dioxide + S(8)-aminomethyldihydrolipoylprotein [GO_REF:0000123]
   occurs in: cytosol [GO_REF:0000123]
   part of: glycine decarboxylation via glycine cleavage system [GO_REF:0000123]
   provides input for step 2 (GCV1 aminomethyltransferase activity) [automatically integrated combinatorial: GO_REF:0000123]

2. aminomethyltransferase activity, enabled by GCV1 [automatically integrated combinatorial: GO_REF:0000123]
   S(8)-aminomethyldihydrolipoylprotein + tetrahydrofolate => dihydrolipoylprotein + 5,10-methylenetetrahydrofolic acid + ammonium [GO_REF:0000123]
   occurs in: cytosol [GO_REF:0000123]
   part of: glycine decarboxylation via glycine cleavage system [GO_REF:0000123]
   provides input for step 3 (LPD1 dihydrolipoyl dehydrogenase (NADH) activity) [automatically integrated combinatorial: GO_REF:0000123]

3. dihydrolipoyl dehydrogenase (NADH) activity, enabled by LPD1 [automatically integrated combinatorial: GO_REF:0000123]
   dihydrolipoylprotein + NAD(1-) => hydron + lipoylprotein + NADH(2-) [GO_REF:0000123]
   occurs in: cytosol [GO_REF:0000123]
   part of: glycine decarboxylation via glycine cleavage system [GO_REF:0000123]
   provides input for step 1 (GCV2 glycine dehydrogenase (decarboxylating) activity) [automatically integrated combinatorial: GO_REF:0000123]